Increased, glomerular rupture and renal hemorrhaging
Key event 421, AOP-Wiki

Level of organisation: Organ
Organ: kidney
Component: object glomerular basement membrane (UBERON:0005777), action functional change
Component: process hemorrhage (MP:0001914), action increased

Part of:
- ER agonism leading to reduced survival due to renal failure (AOP 53, as key event)